RB1
Type: protein
Organism: Homo sapiens
Identifier: P06400
Protein name: Retinoblastoma-associated protein

Curated causal relations that act on it:
CDKN1A (Cyclin-dependent kinase inhibitor 1) up-regulates the activity of RB1 (indirect).
  Evidence (PMID 10439039; Homo sapiens): P21 may inhibit cell cycle progression by preventing the phosphorylation of prb.

CTDSPL (CTD small phosphatase-like protein) up-regulates the activity of RB1 by dephosphorylation at Ser807 (PGGNIYIsPLKSPYK), Ser811 (IYISPLKsPYKISEG).
  Evidence (PMID 15051889; Homo sapiens): ppRB (RB phosphorylated at Ser-807/811 Possible Mechanisms of HYA22 Action in Tumorigenesis: Dephosphorylation of RB by Transient Expression of HYA22 Isoforms.

PPP2CA (Serine/threonine-protein phosphatase 2A catalytic subunit alpha isoform) up-regulates RB1 by dephosphorylation.
  Evidence (PMID 10702384; Homo sapiens): This dephosphorylation returns prb to its active, growth suppressive state.

CDKL1 (Cyclin-dependent kinase-like 1) up-regulates the activity of RB1 by phosphorylation.
  Evidence (PMID 28352193; Homo sapiens): We also proved that as a downstream molecule of the P15 pathway, Rb is inhibited after CDKL1 knockdown. Rb is a well-known tumor suppressor in cell cycle regulation.28 Phosphorylation of Rb negatively regulates the cell cycle through E2F repression.29–31 However, Rb contains 13 conserved sites that are phosphorylated by the CDK–P15 complex in cycling cells and phosphorylation will cause site-specific and diverse conformational changes in the complex.32,33 Further studies need to be conducted to decipher the phosphorylated site of Rb related to CDKL1 knockdown.

CHEK1 (Serine/threonine-protein kinase Chk1) up-regulates the activity of RB1 by phosphorylation at Ser612 (MYLSPVRsPKKKGST).
  Evidence (PMID 17380128; Homo sapiens): These results suggest that ser612 is phosphorylated by chk1/2 after dna damage, leading to the formation of prb-e2f-1. phosphorylation of prb at ser612 enhanced the formation of a complex between prb and e2f-1

CHEK2 (Serine/threonine-protein kinase Chk2) up-regulates the activity of RB1 by phosphorylation at Ser612 (MYLSPVRsPKKKGST).
  Evidence (PMID 17380128; Homo sapiens, MCF-7 cell): Phosphorylation of prb at ser612 by chk1/2 leads to a complex between prb and e2f-1 after dna damageprb inhibits cell cycle progression through interactions with the e2f family of transcription factors. Here, we report that dna damage induced not only the dephosphorylation of prb at cdk phosphorylation sites and the binding of prb to e2f-1, but also the phosphorylation of prb at ser612. Phosphorylation of prb at ser612 enhanced the formation of a complex between prb and e2f-1

MYOD1 (Myoblast determination protein 1) increases the expression of RB1 by transcriptional regulation.
  Evidence (PMID 10373569; Mus musculus): Here we report that, at the onset of differentiation, activation by MyoD of the Rb, p21, and cyclin D3 genes occurs in the absence of new protein synthesis and with the requirement of the p300 transcriptional coactivator.

TLX1 (T-cell leukemia homeobox protein 1) down-regulates the activity of RB1 by binding.
  Evidence (PMID 15897879; Homo sapiens, JURKAT cell; 2): ectopic HOX11 expression resulted in hyperphosphorylation of the retinoblastoma protein (Rb), which correlated with inhibition of the major Rb serine/threonine phosphatase PP1.

CDK1 (Cyclin-dependent kinase 1) down-regulates RB1 by phosphorylation at Thr373 (VNVIPPHtPVRTVMN), Ser249 (AVIPINGsPRTPRRG), Thr252 (PINGSPRtPRRGQNR), Ser811 (IYISPLKsPYKISEG), Ser807 (PGGNIYIsPLKSPYK).
  Evidence (PMID 1756735; Homo sapiens): The retinoblastoma gene product (prb) is a nuclear phosphoprotein that is thought to play a key role in the negative regulation of cellular proliferation. The active form of prb is underphosphorylated. Using synthetic peptides corresponding to potential cdc2 phosphorylation sites, we have developed a strategy which has allowed the identification of five sites. S249, t252, t373, s807 and s811 are phosphorylated in vivo, and in each case these sites correspond closely to the consensus sequence for phosphorylation by p34cdc2.

CDK2 (Cyclin-dependent kinase 2) down-regulates RB1 by phosphorylation at Thr821 (KISEGLPtPTKMTPR); acting in CyclinA2/CDK2, CyclinE/CDK2.
  Evidence (PMID 21902831; Homo sapiens): Cycline/cdk2 blocks myod-induced gene expression through the phosphorylation of rb, preventing rb from binding and transactivating myod, and triggering s phase entry instead of differentiation.
  Evidence (PMID 9139732; Homo sapiens): We demonstrate that phosphorylation by either cdk2-cyclin a, which phosphorylates t821, or cdk4-cyclin d1, which phosphorylates threonine 826, can disable prb for subsequent binding of an lxcxe protein.

CDK3 (Cyclin-dependent kinase 3) down-regulates RB1 by phosphorylation at Ser811 (IYISPLKsPYKISEG).
  Evidence (PMID 15084261; Homo sapiens): The active form of prb is underphosphorylated. Cdk3/cyclin-c-mediated phosphorylation at ser-807 and ser-811 is required for g0-g1 transition.

CDK4 (Cyclin-dependent kinase 4) down-regulates RB1 by phosphorylation at Ser795 (SPYKFPSsPLRIPGG), Thr826 (LPTPTKMtPRSRILV), Ser811 (IYISPLKsPYKISEG), Ser780 (STRPPTLsPIPHIPR), Ser249 (AVIPINGsPRTPRRG); acting in CyclinD/CDK4.
  Evidence (PMID 23336272; Homo sapiens): Cyclin d1 is known to activate cdk4, which then phosphorylates the rb protein, leading to cell cycle progression.
  Evidence (PMID 9139732; Homo sapiens): We demonstrate that phosphorylation by either cdk2-cyclin a, which phosphorylates t821, or cdk4-cyclin d1, which phosphorylates threonine 826, can disable prb for subsequent binding of an lxcxe protein.
  Evidence (PMID 15809340; Homo sapiens): Phosphorylated by cdk6 and cdk4, and subsequently by cdk2 at ser-567 in g1, thereby releasing e2f1 which is then able to activate cell growth. Here we show that although these cdks phosphorylate multiple residues in prb, they do so with different residue selectivities in vitro;thr821 and thr826 are preferentially phosphorylated by cdk6 and cdk4, respectively.

CDK5 (Cyclin-dependent kinase 5) down-regulates RB1 by phosphorylation at Ser811 (IYISPLKsPYKISEG).
  Evidence (PMID 15741232; Homo sapiens): Phosphorylation was observed 6 hours after p25 induction and was abolished in the presence of a cdk5 inhibitor, roscovitine, which does not inhibit the usual rb cyclin-d kinases cdk4 and cdk6. Furthermore, analyses of levels and subcellular localization of cdk-related cyclins did not reveal any change following cdk5 activation, arguing for a direct effect of cdk5 activity on rb protein. Rb phosphorylation was visualized using phosphorylation-dependent antibodies (p-rbser795 and p-rbser807/811).

CDK6 (Cyclin-dependent kinase 6) down-regulates RB1 by phosphorylation at Ser811 (IYISPLKsPYKISEG).
  Evidence (PMID 15809340; Homo sapiens): Phosphorylated by cdk6 and cdk4, and subsequently by cdk2 at ser-567 in g1, thereby releasing e2f1 which is then able to activate cell growth. Here we show that although these cdks phosphorylate multiple residues in prb, they do so with different residue selectivities in vitro;thr821 and thr826 are preferentially phosphorylated by cdk6 and cdk4, respectively.

CyclinA2/CDK2 (complex: CCNA2, CDK2) down-regulates RB1 by phosphorylation at Thr821 (KISEGLPtPTKMTPR).
  Evidence (PMID 9139732; Homo sapiens): We demonstrate that phosphorylation by either cdk2-cyclin a, which phosphorylates t821, or cdk4-cyclin d1, which phosphorylates threonine 826, can disable prb for subsequent binding of an lxcxe protein.

CyclinC/CDK3 (complex: CCNC, CDK3) down-regulates the activity of RB1 by phosphorylation at Ser811 (IYISPLKsPYKISEG).
  Evidence (PMID 15084261; Homo sapiens): The active form of prb is underphosphorylated. Cdk3/cyclin-c-mediated phosphorylation at ser-807 and ser-811 is required for g0-g1 transition.

CyclinD/CDK4 (complex: CDK4, CCND1) down-regulates the activity of RB1 by phosphorylation at Ser780 (STRPPTLsPIPHIPR), Thr356 (DSFETQRtPRKSNLD), Ser788 (PIPHIPRsPYKFPSS), Thr826 (LPTPTKMtPRSRILV), Ser795 (SPYKFPSsPLRIPGG), Thr5 (tPRKTAAT).
  Evidence (PMID 23336272; Homo sapiens, breast cancer cell): Cyclin d1 is known to activate cdk4, which then phosphorylates the rb protein, leading to cell cycle progression.
  Evidence (PMID 9139732; in vitro): In summary, we have shown evidence that CDK4-cyclin D1 phosphorylates Thr5, Ser249, Thr252, Thr356, Thr373, Ser788, Ser795, Ser807, Ser811, and Thr826 of pRB.
  Evidence (PMID 9139732; Homo sapiens): We demonstrate that phosphorylation by either cdk2-cyclin a, which phosphorylates t821, or cdk4-cyclin d1, which phosphorylates threonine 826, can disable prb for subsequent binding of an lxcxe protein.

CyclinE/CDK2 (complex: CCNE2, CDK2) down-regulates the activity of RB1 by phosphorylation at Ser608 (TAADMYLsPVRSPKK).
  Evidence (PMID 10207050; C-33A cell): In the present assay, ΔP3,4HA repressed E2F-mediated transcription similarly to wild-type pRB, suggesting that phosphorylation at other sites on ΔP3,4HA can disrupt its interaction with E2F and that these two sites are not sufficient to regulate E2F binding on DNA. This result is consistent with another report which showed that mutation of the human sites 8 and 9 (human Ser608 and Ser612) repressed E2F-mediated transcription to the same level as wild-type pRB (2).   Surprisingly, no one CDK site regulated the interaction of pRB with E2F when E2F was bound to DNA. Instead, disruption of transcriptional repression resulted from accumulation of phosphate groups on the RB molecule.

MAPK14 (Mitogen-activated protein kinase 14) down-regulates RB1 by phosphorylation at Ser567 (SLAWLSDsPLFDLIK).
  Evidence (PMID 20871633; Homo sapiens): P38 bypasses the cell cycle-associated hierarchical phosphorylation and directly phosphorylates rb on ser567, which is not phosphorylated during the normal cell cycle. Phosphorylation by p38, but not cdks, triggers an interaction between rb and the human homolog of murine double minute 2 (hdm2), leading to degradation of rb, release of e2f1 and cell death.

PRKAA1 (5'-AMP-activated protein kinase catalytic subunit alpha-1) down-regulates RB1 by phosphorylation at Ser811 (IYISPLKsPYKISEG); acting in AMPK.
  Evidence (PMID 19217427; Homo sapiens): Amp-activated protein kinase phosphorylates retinoblastoma protein. Rb phosphorylation sites, ser804 (ser811 in human), resembled the ampk consensus phosphorylation site.

PRKCB (Protein kinase C beta type) down-regulates the activity of RB1 by phosphorylation at Ser780 (STRPPTLsPIPHIPR).
  Evidence (PMID 29088742; Homo sapiens): The exact mechanism by which PKCbeta degrades RB is unknown. To attribute increased RB phosphorylation specifically to PKCβ, we transiently transfected PKCβ -/- hepatocytes, and reintroduction of PKCβ specifically resulted in increased in phospho-RB (Ser780) levels, further supporting that PKCβ phosphorylates RB specifically at Ser780 without affecting phosphorylation at other residues (Ser807 and Ser811) (Figure xref ).

RAF1 (RAF proto-oncogene serine/threonine-protein kinase) down-regulates the activity of RB1 by phosphorylation.
  Evidence (PMID 9819434; Homo sapiens): Further, Raf-1 was able to phosphorylate Rb in vitro quite efficiently. Raf-1 can inactivate Rb function and can reverse Rb mediated repression of E2F1 transcription and cell proliferation efficiently.

MDM2 (E3 ubiquitin-protein ligase Mdm2) destabilizes RB1 by ubiquitination.
  Evidence (PMID 15577944; Homo sapiens): In this study, we found that Mdm2, a ubiquitin ligase for p53, promoted ubiquitin-dependent degradation of pRB

ABL1 (Tyrosine-protein kinase ABL1) acts, with unknown effect, on RB1 by phosphorylation at Tyr805 (RIPGGNIyISPLKSP).
  Evidence (PMID 16158058; Homo sapiens, leukemia cell): Rb-induced apoptosis is compromised by abl-catalysed phosphorylation of rb at y805.

AMPK (complex: PRKAB2, PRKAG1, PRKAA2, PRKAA1, PRKAG3, PRKAG2, PRKAB1) acts, with unknown effect, on RB1 by phosphorylation at Ser811 (IYISPLKsPYKISEG).
  Evidence (PMID 19217427; Homo sapiens): Amp-activated protein kinase phosphorylates retinoblastoma protein. Rb phosphorylation sites, ser804 (ser811 in human), resembled the ampk consensus phosphorylation site.

CDK18 (Cyclin-dependent kinase 18) acts, with unknown effect, on RB1 by phosphorylation.
  Evidence (PMID 28361970; in vitro): Activated PCTK3 phosphorylates retinoblastoma protein (Rb) in vitro.